ATP1B3: pathway-derived functional interactions
Reactome functional interaction network. Organism: Homo sapiens.

- ATP1B3 is functionally linked, without direction, to [same complex, same reaction] ATP1A1, ATP1A2, ATP1A3, ATP1A4, ATP1B1, ATP1B2, FXYD1, FXYD2, FXYD3, FXYD4, FXYD6, FXYD7.
- ATP1B3 is functionally linked, without direction, to [same complex, shared input] BSG.